hs1bp3 (ZFIN:ZDB-GENE-131121-391)
GO-CAM causal activity model. Organism: Danio rerio.

Annotated activities:
- hs1bp3 acts causally upstream of or within negative regulation of autophagy [mutant phenotype: PMID 28004827]